MNXR203881: reaction in the MetaNetX namespace

Reaction: D-glucuronate (MNXM1105765) + 1-Hydroxyibuprofen (MNXM1369811) = 1-hydroxy S-ibuprofen-glucuronide (MNXM1560251) + H2O (WATER)
Mass and charge balanced.
Compounds:
- D-glucuronate (MNXM1105765; chebi:58720), C6H9O7, charge -1, SMILES O=C([O-])[C@H]1OC(O)[C@H](O)[C@@H](O)[C@@H]1O
- 1-Hydroxyibuprofen (MNXM1369811; chebi:177271), C13H18O3, charge 0, SMILES CC(C(=O)O)C1=CC=C(C(O)C(C)C)C=C1
- 1-hydroxy S-ibuprofen-glucuronide (MNXM1560251; vmhM:1hibupglu_S), C19H25O9, charge -1, SMILES CC(C(=O)OC1OC(C(=O)[O-])C(O)C(O)C1O)C1=CC=C(C(O)C(C)C)C=C1
- H2O (WATER; mnx:WATER), H2O, charge 0, SMILES [H]O[H]

The same reaction in each source database:
- VMH 1HIBUP_S_GLCAASE: Water + 1-hydroxy S-ibuprofen-glucuronide => h + 1-hydroxy S-ibuprofen + D-glucuronate
- VMH 1HIBUP_S_GLCAASEe: 1-hydroxy S-ibuprofen-glucuronide + Water => 1-hydroxy S-ibuprofen + D-glucuronate + h
- VMH 1HIBUP_S_GLCAASEepp: 1-hydroxy S-ibuprofen-glucuronide + Water => 1-hydroxy S-ibuprofen + D-glucuronate + h
